One subsystem of iSFxv_1172, a genome-scale metabolic model of Shigella flexneri 2002017: 9 reactions and 18 genes.

- Acetate + ATP <=> Acetyl phosphate + ADP in the cytosol. Acetate kinase (EC 2.7.2.15, 2.7.2.1), encoded by tdcD or ackA or purT. Rhea 11354, 11355; KEGG R00315; MetaNetX MNXR95269.
- Acetyl-CoA + Phosphate <=> Acetyl phosphate + CoA in the cytosol. Phosphotransacetylase (EC 2.3.1.8), encoded by pta. Rhea 19521, 19523; KEGG R00230; MetaNetX MNXR103319.
- Ethanol + NAD+ <=> Acetaldehyde + H+ + NADH in the cytosol. Alcohol dehydrogenase (ethanol) (EC 1.1.1.71, 1.1.1.1), encoded by adhP or adhE. Rhea 25292, 25290; KEGG R00754; MetaNetX MNXR95725.
- Acetaldehyde + CoA + NAD+ <=> Acetyl-CoA + H+ + NADH in the cytosol. Acetaldehyde dehydrogenase (acetylating) (EC 1.2.1.10), encoded by adhE. Rhea 23290, 23291; KEGG R00228; MetaNetX MNXR95210.
- CoA + 2 Flavodoxin semi oxidized + Pyruvate <=> Acetyl-CoA + CO2 + 2 Flavodoxin reduced + H+ in the cytosol. Pyruvate synthase, encoded by (fldA and ydbK) or (fldB and ydbK). MetaNetX MNXR103064.
- D-Lactate + NAD+ <=> H+ + NADH + Pyruvate in the cytosol. D-lactate dehydrogenase (EC 1.1.1.28), encoded by dld or ldhA. Rhea 16370, 16371; KEGG R00704; MetaNetX MNXR101037.
- CoA + Pyruvate => Acetyl-CoA + Formate in the cytosol. Pyruvate formate lyase (EC 2.3.1.54), encoded by (pflA and pflB) or (pflA and tdcE) or (pflD and pflC) or ((pflA and pflB) and yfiD). Rhea 11847, 11845; KEGG R00212; MetaNetX MNXR102514.
- CoA + Flavodoxin (oxidized) - obsolete + H+ + Pyruvate => Acetyl-CoA + CO2 + Flavodoxin (reduced) - obsolete in the cytosol. Pyruvate flavodoxin oxidoreductase (EC 1.2.7.-, 1.2.7.1), encoded by (fldA and ydbK) or (fldB and ydbK). KEGG R10866; MetaNetX MNXR102515.
- H+ + Oxaloacetate => CO2 + Pyruvate in the cytosol. Oxaloacetate decarboxylase (EC 4.1.1.3, 1.1.1.38, 1.1.1.40), encoded by eda. Rhea 15641, 15642; KEGG R00217; MetaNetX MNXR102097.

Subsystem: Pyruvate Metabolism